Possible Homo sapiens genes, matched automatically to the figure's text: EIF4E, RHEB, TSC2, RAC1, BCR, CD19, CD37, RBL2, PTEN, BAD, MEI1, MDM2

Caption: Serum proteomes of the study population related to the PI3K-Akt signaling pathway (the red block represents some proteins identified in the serum of the study population)
Paper: Role of Dietary Factors on DNA Methylation Levels of TNF-Alpha Gene and Proteome Profiles in Obese Men. Chayanisa Boonrong, et al. Nutrients. 2024 Mar;16(6). PMC10975841, F4
Pathway figure: Dietary Factors on DNA Methylation Levels of TNF-Alpha Gene and Proteome Profiles in Obese Men
